# GTF2I (general transcription factor IIi)

Organism: Homo sapiens
Source: TRRUST v2
Content: regulatory links found by sentence-based text mining and checked by hand

Activated targets (2):
- HSPA5 (heat shock protein family A (Hsp70) member 5): PMID 19097122, 21503958
- SIRT1 (sirtuin 1): PMID 21407215

Targets, direction not stated (1):
- DNAAF4 (dynein axonemal assembly factor 4): PMID 18445785
